STH
Type: protein
Organism: Homo sapiens
Identifier: Q8IWL8
Protein name: Saitohin

Curated causal relations that act on it:
ABL1 (Tyrosine-protein kinase ABL1) up-regulates the activity of STH by phosphorylation.
  Evidence (PMID 21769920; Homo sapiens): STH interacts with tau and Abl, and Abl phosphorylates STH on its single tyrosine residue.